# AADAC, arylacetamide deacetylase (Macaca mulatta)

Lipid-related gene in the LIPID MAPS Proteome Database (LMP013660). Gene ID 709031. UniProt F7G6L8.

Alternate names: arylacetamide deacetylase; arylacetamide deacetylase (esterase);
Map Location: chromosome:2
GO function: deacetylase activity (IEA); serine hydrolase activity (IEA); triglyceride lipase activity (IEA)
GO process: positive regulation of triglyceride catabolic process (IEA)
GO component: endoplasmic reticulum membrane (IEA); integral component of membrane (IEA)
Domains: Alpha/Beta hydrolase fold; Alpha/beta hydrolase fold-3; Arylacetamide deacetylase; Lipase, GDXG, active site